Regulated entity: CCN2
Type: protein
Organism: Homo sapiens
Identifier: P29279
Protein name: CCN family member 2

Curated causal relations that act on it:
- MZF1 (Myeloid zinc finger 1) increases the expression of CCN2 by transcriptional regulation (indirect).
  Evidence (PMID 25899830; Homo sapiens): we report the regulation of the CTGF and NOV genes by Myeloid Zinc Finger-1 (MZF-1), a hematopoietic transcription factor. We show the interaction of MZF-1 with the CTGF and NOV promoters in several cell types. Up-regulation of MZF-1 via calcitriol and vitamin A induces expression of CTGF and NOV, implicating a role for these vitamins in the functions of these two genes. Lastly, knockdown of MZF1 reduces levels of CTGF and NOV.
- TEAD4 (Transcriptional enhancer factor TEF-3) increases the expression of CCN2 by transcriptional regulation.
  Evidence (PMID 33358571; Homo sapiens): The multifunctional cytokine TGF-β has been identified as a potent inducer of CTGF expression, activating CTGF transcription through the canonical Smad signaling pathway. It is worth noting that TGF-β synergizes with Hippo–Yes-associated protein (YAP) signaling, a key regulator of tumorigenesis, to induce the expression of CTGF by the formation of a YAP-TEAD4-Smad3-p300 complex on the CTGF promoter
- NME1 (Nucleoside diphosphate kinase A) represses the expression of CCN2 by transcriptional regulation (indirect).
  Evidence (PMID 17671192; Homo sapiens): To elucidate the molecular mechanism of Nm23-H1 motility suppression, expression microarray analysis of an MDA-MB-435 cancer cell line overexpressing wild-type Nm23-H1 was done and cross-compared with expression profiles from lines expressing the P96S and S120G mutants. Nine genes, MET, PTN, SMO, FZD1, L1CAM, MMP2, NETO2, CTGF, and EDG2, were down-regulated by wild-type but not by mutant Nm23-H1 expression.